Nudt15 (MGI:MGI:2443366)
GO-CAM causal activity model. Organism: Mus musculus.

Annotated activities:
- Nudt15 has 8-oxo-7,8-dihydroguanosine triphosphate pyrophosphatase activity [PMID 12767940]
- Nudt15 acts causally upstream of or within response to reactive oxygen species [PMID 12767940]
- Nudt15 acts causally upstream of or within purine deoxyribonucleoside triphosphate catabolic process [PMID 12767940]